Curated chemical-gene interactions, Comparative Toxicogenomics Database
Organism: Oryctolagus cuniculus

The compound results in decreased activity of protein:
- ACAT1 (PMID 16292755)

The compound results in decreased expression of protein:
- ICAM1 (PMID 15380448)

Interactions in context:
- the compound inhibits the reaction [Cholesterol, Dietary results in increased expression of VCAM1 protein] (PMID 18435936)

Compound: Vitamin E (MeSH D014810)
